A compound

Properties:
* Formula: C5H6N6
* Exact mass: 150.0654
* Mol weight: 150.14

Name of this compound: 2-Aminoadenine
KEGG compound C22439
Also called: 2,6-Diaminopurine

Cross-references:
* CAS: 1904-98-9
* PubChem: 497619798
* PDB-CCD: 6AP[PDBj]
